Category: Exportins
Organism: Homo sapiens
Source: HGNC, mainclass

Members (7):
CSE1L, XPO1, XPO4, XPO5, XPO6, XPO7, XPOT